Hsd17b12, hydroxysteroid (17-beta) dehydrogenase 12 (Mus musculus)

Lipid-related gene in the LIPID MAPS Proteome Database (LMP001382). Gene ID 56348. UniProt O70503.

Synonyms: 2610510O05Rik; AI172963; KIK-I; Kik1
Alternate names: estradiol 17-beta-dehydrogenase 12; KAR; keratonectin; keratoadhesin; 17-beta-HSD 12; steroid dehydrogenase; 3-ketoacyl-CoA reductase; 17-beta-hydroxysteroid dehydrogenase 12
Map Location: 2 E1 2
EC Number: 1.1.1.62
Catalytic Activity: 17-beta-estradiol + NAD(P)(+) = estrone + NAD(P)H.
Function: Catalyzes the transformation of estrone (E1) into estradiol (E2), suggesting a central role in estrogen formation. Its strong expression in ovary and mammary gland suggest that it may constitute the major enzyme responsible for the conversion of E1 to E2 in females. Also has 3-ketoacyl-CoA reductase activity, reducing both long chain 3-ketoacyl-CoAs and long chain fatty acyl-CoAs, suggesting a role in long fatty acid elongation (By similarity). {ECO:0000250}.
Pathway: Lipid metabolism; fatty acid biosynthesis.
Pathway: Steroid biosynthesis; estrogen biosynthesis.
Similarity: Belongs to the short-chain dehydrogenases/reductases (SDR) family. 17-beta-HSD 3 subfamily. {ECO:0000305}.
Subcellular Location: Endoplasmic reticulum membrane {ECO:0000250}; Multi-pass membrane protein {ECO:0000250}.
Tissue Specificity: Expressed in most tissues tested. {ECO:0000269 PubMed:12482854}.
KEGG pathways: Biosynthesis of unsaturated fatty acids; Fatty acid elongation; Steroid hormone biosynthesis
GO function: collagen binding (IDA); estradiol 17-beta-dehydrogenase activity (IEA); fibronectin binding (IDA); heparin binding (IDA)
GO process: estrogen biosynthetic process (IEA); extracellular matrix organization (IDA); fatty acid biosynthetic process (IEA); positive regulation of cell-substrate adhesion (IDA)
GO component: endoplasmic reticulum (IEA); extracellular matrix (IDA); integral component of membrane (IEA)
Domains: Glucose/ribitol dehydrogenase; NAD(P)-binding domain; Short-chain dehydrogenase/reductase SDR; Short-chain dehydrogenase/reductase, conserved site